MNXR172832: glycine hydroxymethyltransferase

Reaction: holo-SHMT (MNXM1100181) + glycine (MNXM29) = Enzyme-ligand complex (MNXM162296)
Not balanced or not checked.
Compounds:
- holo-SHMT (MNXM1100181; sabiorkM:31069)
- glycine (MNXM29; chebi:57305), C2H5NO2, charge 0, SMILES [NH3+]CC(=O)[O-]
- Enzyme-ligand complex (MNXM162296; sabiorkM:29030)
EC numbers: 2.1.2.1 (glycine hydroxymethyltransferase)

The same reaction in each source database:
- SABIO-RK 15047: Glycine + holo-SHMT = Enzyme-ligand complex
